MNXR152461: UDP-glucose:anthocyanin 3'-O-beta-D-glucosyltransferase

Reaction: UDP (MNXM1102128) + Anthocyanin 3'-O-beta-D-glucoside (MNXM726485) = flavylium (MNXM11591) + UDP-alpha-D-glucose (MNXM1364019)
Not balanced or not checked.
EC numbers: 2.4.1.238 (delphinidin 3,5-di-O-glucoside 3'-O-glucosyltransferase)

The same reaction in each source database:
- KEGG R07266 (UDP-glucose:anthocyanin 3'-O-beta-D-glucosyltransferase): UDP-glucose + Anthocyanin <=> UDP + Anthocyanin 3'-O-beta-D-glucoside
- ModelSEED rxn05027 (UDP-glucose:anthocyanin 3'-O-beta-D-glucosyltransferase; R07266): UDP-glucose + Anthocyanin = UDP + Anthocyanin 3'-O-beta-D-glucoside
